Pentose Phosphate Cycle in Lactococcus lactis
Subsystem of Flahaut2013 - Genome-scale metabolic model of L.lactis (MG1363) (BioModels MODEL1310300000), a genome-scale metabolic model of Lactococcus lactis. It holds 1 reaction and 2 genes.

reaction | equation | compartment | EC | gene rule | PMID
RPI: ribose 5 phosphate isomerase | alpha D Ribose 5 phosphate <-> D Ribulose 5 phosphate | cytoplasm | 5.3.1.6 | llmg_2511 or llmg_0958 | -

Genes: llmg_2511, llmg_0958